# AADAC
Organism: Homo sapiens
Identifier: P22760
Protein name: Deacylase AADAC

Regulation collected from pathway and interaction resources:
AR (Androgen receptor) regulates transcription of AADAC [HTRIdb; PMID 20610535]

Intercellular roles and location: intracellular, transmembrane, transmembrane predicted